Reaction: UDP-N-acetyl-D-mannosamine + N-Acetyl-D-glucosaminyldiphospho-(6Z,10Z)-2,6,10-trimethyl-2,6,10-tridecatriene <-> UDP + N-Acetyl-beta-D-mannosaminyl-1,4-N-acetyl-D-glucosaminyldiphospho-(6Z,10Z)-2,6,10-trimethyl-2,6,10-tridecatriene (SABIO-RK)

Bacillus subtilis: N-acetylglucosaminyldiphosphoundecaprenol N-acetyl-beta-D-mannosaminyltransferase (EC 2.4.1.187), tagA (P27620). Source: Acceptor substrate selectivity and kinetic mechanism of Bacillus subtilis TagA (PMID 16953575).
  - UDP-N-acetyl-D-mannosamine + N-Acetyl-D-glucosaminyldiphospho-(6Z,10Z)-2,6,10-trimethyl-2,6,10-tridecatriene => UDP + N-Acetyl-beta-D-mannosaminyl-1,4-N-acetyl-D-glucosaminyldiphospho-(6Z,10Z)-2,6,10-trimethyl-2,6,10-tridecatriene; rate law Michaelis-Menten; recombinant; pH 7.8, 22 °C; kcat 13.92 s^-1, concentration(N-Acetyl-D-glucosaminyldiphospho-(6Z,10Z)-2,6,10-trimethyl-2,6,10-tridecatriene) 0 to 0.0006 M, concentration(UDP-N-acetyl-D-mannosamine) 0.0006 M, concentration(unknown compound) 5.2e-08 M, kcat/Km(N-Acetyl-D-glucosaminyldiphospho-(6Z,10Z)-2,6,10-trimethyl-2,6,10-tridecatriene) 6.117e+04 M^-1 s^-1, Vmax 7.233e-07 ± 1.5e-08 M s^-1, Km(N-Acetyl-D-glucosaminyldiphospho-(6Z,10Z)-2,6,10-trimethyl-2,6,10-tridecatriene) 0.000227 ± 1e-05 M
  - N-Acetyl-D-glucosaminyldiphospho-(6Z,10Z)-2,6,10-trimethyl-2,6,10-tridecatriene + UDP-N-acetyl-D-mannosamine => N-Acetyl-beta-D-mannosaminyl-1,4-N-acetyl-D-glucosaminyldiphospho-(6Z,10Z)-2,6,10-trimethyl-2,6,10-tridecatriene + UDP; rate law Ordered Bi Bi; recombinant; pH 7.8, 22 °C; Km(N-Acetyl-D-glucosaminyldiphospho-(6Z,10Z)-2,6,10-trimethyl-2,6,10-tridecatriene) 0.0001331 ± 3.02e-05 M, Km(UDP-N-acetyl-D-mannosamine) 0.0001542 ± 3.39e-05 M, concentration(UDP-N-acetyl-D-mannosamine) 2.5e-05 to 0.0006 M, concentration(N-Acetyl-D-glucosaminyldiphospho-(6Z,10Z)-2,6,10-trimethyl-2,6,10-tridecatriene) 2.5e-05 to 0.0005 M, Ki(UDP-N-acetyl-D-mannosamine) 6.72e-05 ± 6.9e-06 M, kcat 12.25 ± 2.15 s^-1